DNA-directed RNA polymerase II complex, Pol II(G) variant
Organism: Homo sapiens
Complex Portal accession: CPX-2387
Also called: Pol II(G) complex; Pol II complex
Assembly: Heterotridecamer

Catalyzes the transcription of RNA from a DNA template by acting as a nucleotidyl transferase that polymerizes ribonucleotides at the 3' end of an RNA transcript. Synthesizes precursors of mRNAs, and most snRNA and microRNAs. In the absence of Mediator, Pol II(G), unlike Pol II, inhibits transcription. During a transcription cycle, Pol II, general transcription factors and the mediator complex (CPX-3227) assemble as the preinitiation complex (PIC) at the promoter. 11-15 base pairs of DNA surrounding the transcription start site are melted and the single-stranded DNA template strand of the promoter is positioned deeply within the central active site cleft of Pol II to form the open complex. After synthesis of about 30 bases of RNA, Pol II releases its contacts with the core promoter and the rest of the transcription machinery (promoter clearance) and enters the stage of transcription elongation in which it moves on the template as the transcript elongates. Pol II appears to oscillate between inactive and active conformations at each step of nucleotide addition. The formation of PolII(G) by the binding of POLR2M represses RNA polymerase II function by preventing TFIIF (CPX-79) and TFIIB (CPX-2398) from binding to Pol II, which contributes to the maintenance of Pol II an inactive state in the absence of Mediator. POLR2M and TFIIF associate with Pol II in a mutually exclusive manner, thus the formation of Pol II(G) prevents TFIIF from binding and leads to inhibition of PIC assembly.

Properties: Pol II is composed of mobile elements that move relative to each other. The core element with the central large cleft comprises POLR2C, POLR2L, POLR2J /POLR2J2/POLR2J3, POLR2K and regions of POLR2A and POLR2B forming the active center. The clamp element (portions of POLR2A, POLR2B and POLR2C) is connected to the core through a set of flexible switches and moves to open and close the cleft. The cleft is surrounded by jaws: an upper jaw formed by portions of POLR2A, POLR2B and POLR2I, and a lower jaw. The jaws are thought to grab the incoming DNA template. The fork loop 1 (POLR2B) interacts with the RNA-DNA hybrid, possibly stabilizing it.

Gene Ontology: RNA polymerase II transcription regulatory region sequence-specific DNA binding (GO:0000977); RNA polymerase II, core complex (GO:0005665); single-stranded RNA binding (GO:0003727); nucleus (GO:0005634); transcription initiation at RNA polymerase II promoter (GO:0006367); transcription elongation by RNA polymerase II promoter (GO:0006368)

Components:
1. magnesium(2+) (CHEBI:18420), 2 copies
2. zinc(2+) (CHEBI:29105), 2 copies
3. POLR2D (DNA-directed RNA polymerase II subunit RPB4, UniProt O15514), 1 copy
4. POLR2M (DNA-directed RNA polymerase II subunit GRINL1A, UniProt P0CAP2), 1 copy
5. POLR2C (DNA-directed RNA polymerase II subunit RPB3, UniProt P19387), 1 copy
6. POLR2E (DNA-directed RNA polymerases I, II, and III subunit RPABC1, UniProt P19388), 1 copy
7. POLR2A (DNA-directed RNA polymerase II subunit RPB1, UniProt P24928)
8. POLR2B (DNA-directed RNA polymerase II subunit RPB2, UniProt P30876)
9. POLR2I (DNA-directed RNA polymerase II subunit RPB9, UniProt P36954), 1 copy
10. POLR2H (DNA-directed RNA polymerases I, II, and III subunit RPABC3, UniProt P52434), 1 copy
11. POLR2J (DNA-directed RNA polymerase II subunit RPB11-a, UniProt P52435), 1 copy
12. POLR2K (DNA-directed RNA polymerases I, II, and III subunit RPABC4, UniProt P53803), 1 copy
13. POLR2F (DNA-directed RNA polymerases I, II, and III subunit RPABC2, UniProt P61218), 1 copy
14. POLR2G (DNA-directed RNA polymerase II subunit RPB7, UniProt P62487), 1 copy
15. POLR2L (DNA-directed RNA polymerases I, II, and III subunit RPABC5, UniProt P62875), 1 copy

EC: 2.7.7.6
Rhea reactions: RHEA:21248
PDB structures: 2C35, 6DRD
EMDB maps: EMD-7997
Evidence: physical interaction evidence used in manual assertion (ECO:0000353); wwpdb:6DRD
References: PMID 16769904, PMID 30190596